Methylglyoxal degradation in Legionella pneumophila subsp. pneumophila (strain Philadelphia 1 / ATCC 33152 / DSM 7513)

Class: Secondary metabolite metabolism

Sub-pathway: (R)-lactate from methylglyoxal
Step 2 of 2: Hydroxyacylglutathione hydrolase, gene gloB (lpg1295), UniProt Q5ZVZ3, EC 3.1.2.6
  an S-(2-hydroxyacyl)glutathione + H2O = a 2-hydroxy carboxylate + glutathione + H(+) [RHEA:21864]
  Cofactors: Zn(2+)
  Evidence for the pathway: by sequence model
